Text mining of the figure suggests these Homo sapiens genes: TRPV1, TRPM8, TRPA1, VIP, FPR1, STAT3

Caption: Molecular mechanisms underlying neuro-immune interactions. (A) Circulating or local pathogens, antigens, inflammatory factors, and tissue injury trigger the release of inflammatory mediators, such as proinflammatory cytokines (TNF-α, IL-1β, IL-6, and IL-17), to activate sensory neurons in the affected area by interacting with specific receptors, including cytokine receptors, G protein-coupled receptors (GPCRs), and tyrosine kinase receptor type 1 (TrkA). Additionally, pathogen-associated molecular patterns (PAMPs) can stimulate sensory neurons via pattern recognition receptors (PRRs), such as neuronal TLR4. Certain pathogens, such as Staphylococcus aureus, directly provoke nociceptors by secreting N-formyl peptides and α-hemolysin, which bind to formyl peptide receptor 1 (FPR1) or activate ion channels. Subsequent activation of secondary messengers, such as Ca²⁺ and cAMP, leads to the activation of intracellular kinases, including adenylyl cyclase, protein kinase A (PKA), protein kinase C (PKC), and mitogen-activated protein kinase (MAPK). This signaling cascade likely generates action potentials and lowers the activation threshold of nociceptive receptors. These include transient receptor potential cation channels (TRPV1, TRPA1, and TRPM8) and voltage-gated sodium channels (Nav1.7, Nav1.8, and Nav1.9), amplifying the response to noxious stimuli. Furthermore, activated neurons release neuropeptides, such as calcitonin gene-related peptide (CGRP), galanin, somatostatin, substance P (SP), and vasoactive intestinal peptide (VIP). These neuropeptides influence immune responses through an axon reflex mechanism. (B) Ach and NE modulate cytokine release by immune cells in response to inflammation and noxious stimuli. Ach binds to α7 nicotinic acetylcholine receptors (α7nAChRs) on Mφs and other immune cells, activating intracellular signaling pathways, including adenylyl cyclase 6 (AC6) and JAK2/STAT3, to suppress the release of proinflammatory cytokines. Additionally, extracellular ATP promotes Ach influx, enabling mitochondrial α7nAChR activation, which reduces mitochondrial (mt) DNA release. This, in turn, inhibits inflammasome activation and subsequent inflammatory responses. Similarly, NE and EPI bind to β2AdrRs on Mφs and other immune cells, triggering intracellular signaling cascades involving cAMP and PKA, which suppress nuclear factor-κB (NF-κB) activation and the secretion of proinflammatory cytokines
Paper: Targeted spleen modulation: a novel strategy for next-generation disease immunotherapy. Wei Dong, et al. Theranostics. 2025;15(10). PMC11984396, F6
Pathway figure: Molecular mechanisms underlying neuro-immune interactions
